# SLC1A1 protein (gene SLC1A1, UniProt A7MB31, BMDBP02142)

Organism: Bos taurus
Type: enzyme
General function: Energy production and conversion

## Associated metabolites
Malonic acid